Curated chemical-gene interactions, Comparative Toxicogenomics Database
Organism: Rattus norvegicus

Effects on cell and tissue processes:
- [Carticaine affects pyrimidine nucleotide metabolic process] which results in decreased abundance of the compound, in Schwann Cells, Cell Line, Transformed (PMID 39580065)
- [Lidocaine affects pyrimidine nucleotide metabolic process] which results in decreased abundance of the compound, in Schwann Cells, Cell Line, Transformed (PMID 39580065)

Compound: Uridine Diphosphate N-Acetylglucosamine (MeSH D014537)
